T lymphopoiesis enabled by cftr (D.rerio)
GO-CAM causal activity model. Organism: Danio rerio.

Activities:
1. activity of cftr [mutant phenotype: PMID 33951474]
   is causally upstream of or within T cell differentiation [mutant phenotype: PMID 33951474]
2. activity of cftr [mutant phenotype: PMID 33951474]
   is causally upstream of or within lymphoid lineage cell migration into thymus [mutant phenotype: PMID 33951474]

Gene products: cftr